Type: peptide

Targets:
κ receptor [Oprk1] (agonist, full agonist; pKi 8.8; rat; PMID 8234341)
κ receptor [OPRK1] (agonist, full agonist; pKi 9.1; human; PMID 9918595)

Ligand: E2078